6-Deoxotyphasterol (cpd14537) in ModelSEED biochemistry

formula C28H50O3, charge 0, mass 434.0; SMILES CC(C)[C@H](C)[C@@H](O)[C@H](O)[C@@H](C)[C@H]1CC[C@H]2[C@@H]3CC[C@H]4C[C@H](O)CC[C@]4(C)[C@H]3CC[C@]12C; InChIKey WPHVOXMMNSLJSF-DAWJDVIISA-N

Synonyms: (22R,23R,24S)-5alpha-ergostane-3alpha,22,23-triol; (3alpha,5alpha,22R,23R,24S)-ergostane-3,22,23-triol; deoxotyphasterol

KEGG C15801; MetaCyc CPD-720; ChEBI 20717

Formed in:
- 3-epi-6-Deoxocathasterone => 6-Deoxotyphasterol (rxn11688, EC 1.14.13.-, 1.14.13.112)
- NADPH + O2 + H+ + 6-Deoxocathasterone => H2O + NADP + 6-Deoxotyphasterol (rxn21353, EC 1.14.13.112)
- NADPH + O2 + H+ + 3-epi-6-Deoxocathasterone => H2O + NADP + 6-Deoxotyphasterol (rxn21916, EC 1.14.13.-)
- 6-Deoxotyphasterol [inside] <=> 6-Deoxotyphasterol [outside] (rxn31908)
- H2O + 3-epi-6-Deoxocathasterone <=> 2 H+ + 6-Deoxotyphasterol (rxn33025, EC 1.14.-.-)
- O2 + 6-Deoxocathasterone + Reduced flavin <=> H2O + H+ + Flavin + 6-Deoxotyphasterol (rxn41163)
- O2 + 3-epi-6-Deoxocathasterone + Reduced flavin <=> H2O + H+ + Flavin + 6-Deoxotyphasterol (rxn44165)
- O2 + 3-epi-6-Deoxocathasterone + reduced [NADPH--hemoprotein reductase] <=> H2O + H+ + 6-Deoxotyphasterol + oxidized [NADPH--hemoprotein reductase] (rxn49784)
Consumed in:
- O2 + 6-Deoxotyphasterol => H2O + Typhasterol (rxn07290, EC 1.14.-.-)
- 6-Deoxotyphasterol => 2 H+ + 3-Dehydro-6-deoxoteasterone (rxn07305)
- O2 + 2 H+ + 6-Deoxotyphasterol => H2O + 6-Deoxocastasterone (rxn07306)
- O2 + 6-Deoxotyphasterol => 6-Deoxocastasterone (rxn30929)
- 2 O2 + 2 Reduced flavoprotein + 6-Deoxotyphasterol <=> 3 H2O + 2 Oxidized flavoprotein + Typhasterol (rxn39812)
- 3 O2 + 3 Reduced flavoprotein + 6-Deoxotyphasterol <=> 4 H2O + 3 Oxidized flavoprotein + 7-Oxatyphasterol (rxn40425)
- O2 + 6-Deoxotyphasterol + Reduced flavin <=> H2O + H+ + Flavin + 6-hydroxytyphasterol (rxn42240)
- O2 + 6-Deoxotyphasterol + Reduced flavin <=> H2O + H+ + Flavin + 6-Deoxocastasterone (rxn43758)
- 6-Deoxotyphasterol + Acceptor <=> 3-Dehydro-6-deoxoteasterone + Donor-H2 (rxn46427)
- O2 + 6-Deoxotyphasterol + reduced [NADPH--hemoprotein reductase] <=> H2O + H+ + 6-hydroxytyphasterol + oxidized [NADPH--hemoprotein reductase] (rxn56818)
- 2 O2 + 6-Deoxotyphasterol + 2 reduced [NADPH--hemoprotein reductase] <=> 3 H2O + 2 H+ + Typhasterol + 2 oxidized [NADPH--hemoprotein reductase] (rxn56839)
- 2 O2 + 6-Deoxotyphasterol + 2 Reduced flavin <=> 3 H2O + 2 H+ + 2 Flavin + Typhasterol (rxn58559)